PDPN (Homo sapiens): relations recorded in Comparative Toxicogenomics Database
Pathway Commons computed the links between genes from records about chemicals. Many just mean that two genes share a chemical or a treatment in the cited papers.

PDPN has its expression controlled by INS [PMID 28628672]; NOG [PMID 27188386]; TGFB1 [PMID 30165855].
PDPN is affected by 1-nitropyrene [PMID 19041380]; 17beta-estradiol [PMID 20660070, 30165855]; 2,3,7,8-tetrachlorodibenzodioxine [PMID 18990726, 21296121, 32109520]; 3-Nitrobenzanthrone [PMID 34036453]; 3-isobutyl-1-methyl-7H-xanthine [PMID 28628672]; 4,4'-sulfonyldiphenol [PMID 25912373, 28628672]; Copper [PMID 24690739]; belinostat [PMID 26272509, 27188386]; benzo[a]pyrene [PMID 27901495]; bisphenol A [PMID 27685785, 28628672, 34585602]; bisphenol F [PMID 28628672]; calcitriol [PMID 16002434]; celecoxib [PMID 17285134]; cytarabine [PMID 21198554]; dexamethasone [PMID 28628672]; disulfiram [PMID 24690739]; dorsomorphin [PMID 27188386]; entinostat [PMID 26272509, 27188386]; indometacin [PMID 28628672]; menadione [PMID 19675304]; mercury dibromide [PMID 26272509, 27188386]; methylmercury chloride [PMID 28001369]; nickel atom [PMID 24768652, 25583101]; nickel sulfate [PMID 22714537]; panobinostat [PMID 26272509, 27188386].
PDPN is affected by phenylmercury acetate [PMID 26272509, 27188386]; progesterone [PMID 20660070]; sodium arsenite [PMID 17879257, 22714537, 28589171]; sunitinib [PMID 31533062]; trichostatin A [PMID 24935251, 26272509, 27188386]; triclosan [PMID 30510588]; valproic acid [PMID 23179753, 24383497, 24935251, 26272509, 27188386, 28001369].